Pathway figure: DEGs assigned to the taxol biosynthesis pathway
Paper: Transcriptome Sequencing Reveals Regulatory Mechanisms of Taxol Synthesis in Taxus wallichiana var. Mairei . Tao Wang, et al. Int J Genomics. 2019;2019:1596895. PMC6525947, Figure 6

Caption: DEGs assigned to the taxol biosynthesis pathway. Red letters indicate the upregulation of gene expression; green letters indicate the downregulation of gene expression.
